A biosynthetic gene cluster
Organism: Rubrivivax gelatinosus IL144 (NCBI taxon 983917)
Biosynthetic class: ribosomal, unmodified
Locus: AP012320.1, positions 720921-728876
Annotation: completeness unknown, quality questionable.

Genes, in cluster order
RGE_06950 (BAL94040.1; 929 aa, + strand): putative TonB-dependent receptor. predicted role: transport
RGE_06960 (BAL94041.1; 794 aa, + strand): hypothetical protein
RGE_06970 (BAL94042.1; 617 aa, - strand): putative asparagine synthase. predicted role: biosynthetic; domains Asn_synthase
RGE_06980 (BAL94043.1; 241 aa, - strand): hypothetical protein. predicted role: biosynthetic; domains Lasso_Fused_RRE, PF13471
RGE_06990 (BAL94044.1; 38 aa, - strand): hypothetical protein

References: PMID 23897438

This cluster makes rubrivinodin (MIBiG BGC0000576).

Compounds
rubrivinodin